Curated chemical-gene interactions, Comparative Toxicogenomics Database (part 95 of 110)
Organism: Homo sapiens

- [NOG protein co-treated with trichostatin A co-treated with the compound co-treated with 4-(5-benzo(1,3)dioxol-5-yl-4-pyridin-2-yl-1H-imidazol-2-yl)benzamide] results in increased expression of SLFN12 mRNA (PMID 27188386)
- [NOG protein co-treated with trichostatin A co-treated with the compound co-treated with 4-(5-benzo(1,3)dioxol-5-yl-4-pyridin-2-yl-1H-imidazol-2-yl)benzamide] results in increased expression of SLFN5 mRNA (PMID 27188386)
- [NOG protein co-treated with trichostatin A co-treated with the compound co-treated with 4-(5-benzo(1,3)dioxol-5-yl-4-pyridin-2-yl-1H-imidazol-2-yl)benzamide] results in increased expression of SLIT1 mRNA (PMID 27188386)
- [NOG protein co-treated with trichostatin A co-treated with the compound co-treated with 4-(5-benzo(1,3)dioxol-5-yl-4-pyridin-2-yl-1H-imidazol-2-yl)benzamide] results in increased expression of SLIT2 mRNA (PMID 27188386)
- [NOG protein co-treated with trichostatin A co-treated with the compound co-treated with 4-(5-benzo(1,3)dioxol-5-yl-4-pyridin-2-yl-1H-imidazol-2-yl)benzamide] results in increased expression of SLITRK6 mRNA (PMID 27188386)
- [NOG protein co-treated with trichostatin A co-treated with the compound co-treated with 4-(5-benzo(1,3)dioxol-5-yl-4-pyridin-2-yl-1H-imidazol-2-yl)benzamide] results in increased expression of SMAD4 mRNA (PMID 27188386)
- [NOG protein co-treated with trichostatin A co-treated with the compound co-treated with 4-(5-benzo(1,3)dioxol-5-yl-4-pyridin-2-yl-1H-imidazol-2-yl)benzamide] results in increased expression of SMAD7 mRNA (PMID 27188386)
- [NOG protein co-treated with trichostatin A co-treated with the compound co-treated with 4-(5-benzo(1,3)dioxol-5-yl-4-pyridin-2-yl-1H-imidazol-2-yl)benzamide] results in increased expression of SMARCA2 mRNA (PMID 27188386)
- [NOG protein co-treated with trichostatin A co-treated with the compound co-treated with 4-(5-benzo(1,3)dioxol-5-yl-4-pyridin-2-yl-1H-imidazol-2-yl)benzamide] results in increased expression of SMG1P5 mRNA (PMID 27188386)
- [NOG protein co-treated with trichostatin A co-treated with the compound co-treated with 4-(5-benzo(1,3)dioxol-5-yl-4-pyridin-2-yl-1H-imidazol-2-yl)benzamide] results in increased expression of SMIM8 mRNA (PMID 27188386)
- [NOG protein co-treated with trichostatin A co-treated with the compound co-treated with 4-(5-benzo(1,3)dioxol-5-yl-4-pyridin-2-yl-1H-imidazol-2-yl)benzamide] results in increased expression of SMPDL3A mRNA (PMID 27188386)
- [NOG protein co-treated with trichostatin A co-treated with the compound co-treated with 4-(5-benzo(1,3)dioxol-5-yl-4-pyridin-2-yl-1H-imidazol-2-yl)benzamide] results in increased expression of SMYD2 mRNA (PMID 27188386)
- [NOG protein co-treated with trichostatin A co-treated with the compound co-treated with 4-(5-benzo(1,3)dioxol-5-yl-4-pyridin-2-yl-1H-imidazol-2-yl)benzamide] results in increased expression of SNAI2 mRNA (PMID 27188386)
- [NOG protein co-treated with trichostatin A co-treated with the compound co-treated with 4-(5-benzo(1,3)dioxol-5-yl-4-pyridin-2-yl-1H-imidazol-2-yl)benzamide] results in increased expression of SNAP25 mRNA (PMID 27188386)
- [NOG protein co-treated with trichostatin A co-treated with the compound co-treated with 4-(5-benzo(1,3)dioxol-5-yl-4-pyridin-2-yl-1H-imidazol-2-yl)benzamide] results in increased expression of SNHG4 mRNA (PMID 27188386)
- [NOG protein co-treated with trichostatin A co-treated with the compound co-treated with 4-(5-benzo(1,3)dioxol-5-yl-4-pyridin-2-yl-1H-imidazol-2-yl)benzamide] results in increased expression of SNHG8 mRNA (PMID 27188386)
- [NOG protein co-treated with trichostatin A co-treated with the compound co-treated with 4-(5-benzo(1,3)dioxol-5-yl-4-pyridin-2-yl-1H-imidazol-2-yl)benzamide] results in increased expression of SNORA21 mRNA (PMID 27188386)
- [NOG protein co-treated with trichostatin A co-treated with the compound co-treated with 4-(5-benzo(1,3)dioxol-5-yl-4-pyridin-2-yl-1H-imidazol-2-yl)benzamide] results in increased expression of SNRPA1 mRNA (PMID 27188386)
- [NOG protein co-treated with trichostatin A co-treated with the compound co-treated with 4-(5-benzo(1,3)dioxol-5-yl-4-pyridin-2-yl-1H-imidazol-2-yl)benzamide] results in increased expression of SNRPN mRNA (PMID 27188386)
- [NOG protein co-treated with trichostatin A co-treated with the compound co-treated with 4-(5-benzo(1,3)dioxol-5-yl-4-pyridin-2-yl-1H-imidazol-2-yl)benzamide] results in increased expression of SNX18 mRNA (PMID 27188386)
- [NOG protein co-treated with trichostatin A co-treated with the compound co-treated with 4-(5-benzo(1,3)dioxol-5-yl-4-pyridin-2-yl-1H-imidazol-2-yl)benzamide] results in increased expression of SNX24 mRNA (PMID 27188386)
- [NOG protein co-treated with trichostatin A co-treated with the compound co-treated with 4-(5-benzo(1,3)dioxol-5-yl-4-pyridin-2-yl-1H-imidazol-2-yl)benzamide] results in increased expression of SORCS1 mRNA (PMID 27188386)
- [NOG protein co-treated with trichostatin A co-treated with the compound co-treated with 4-(5-benzo(1,3)dioxol-5-yl-4-pyridin-2-yl-1H-imidazol-2-yl)benzamide] results in increased expression of SOX10 mRNA (PMID 27188386)
- [NOG protein co-treated with trichostatin A co-treated with the compound co-treated with 4-(5-benzo(1,3)dioxol-5-yl-4-pyridin-2-yl-1H-imidazol-2-yl)benzamide] results in increased expression of SOX8 mRNA (PMID 27188386)
- [NOG protein co-treated with trichostatin A co-treated with the compound co-treated with 4-(5-benzo(1,3)dioxol-5-yl-4-pyridin-2-yl-1H-imidazol-2-yl)benzamide] results in increased expression of SOX9 mRNA (PMID 27188386)
- [NOG protein co-treated with trichostatin A co-treated with the compound co-treated with 4-(5-benzo(1,3)dioxol-5-yl-4-pyridin-2-yl-1H-imidazol-2-yl)benzamide] results in increased expression of SP140L mRNA (PMID 27188386)
- [NOG protein co-treated with trichostatin A co-treated with the compound co-treated with 4-(5-benzo(1,3)dioxol-5-yl-4-pyridin-2-yl-1H-imidazol-2-yl)benzamide] results in increased expression of SP3 mRNA (PMID 27188386)
- [NOG protein co-treated with trichostatin A co-treated with the compound co-treated with 4-(5-benzo(1,3)dioxol-5-yl-4-pyridin-2-yl-1H-imidazol-2-yl)benzamide] results in increased expression of SP5 mRNA (PMID 27188386)
- [NOG protein co-treated with trichostatin A co-treated with the compound co-treated with 4-(5-benzo(1,3)dioxol-5-yl-4-pyridin-2-yl-1H-imidazol-2-yl)benzamide] results in increased expression of SPHK1 mRNA (PMID 27188386)
- [NOG protein co-treated with trichostatin A co-treated with the compound co-treated with 4-(5-benzo(1,3)dioxol-5-yl-4-pyridin-2-yl-1H-imidazol-2-yl)benzamide] results in increased expression of SPIN4 mRNA (PMID 27188386)
- [NOG protein co-treated with trichostatin A co-treated with the compound co-treated with 4-(5-benzo(1,3)dioxol-5-yl-4-pyridin-2-yl-1H-imidazol-2-yl)benzamide] results in increased expression of SPP1 mRNA (PMID 27188386)
- [NOG protein co-treated with trichostatin A co-treated with the compound co-treated with 4-(5-benzo(1,3)dioxol-5-yl-4-pyridin-2-yl-1H-imidazol-2-yl)benzamide] results in increased expression of SPSB4 mRNA (PMID 27188386)
- [NOG protein co-treated with trichostatin A co-treated with the compound co-treated with 4-(5-benzo(1,3)dioxol-5-yl-4-pyridin-2-yl-1H-imidazol-2-yl)benzamide] results in increased expression of SRGAP1 mRNA (PMID 27188386)
- [NOG protein co-treated with trichostatin A co-treated with the compound co-treated with 4-(5-benzo(1,3)dioxol-5-yl-4-pyridin-2-yl-1H-imidazol-2-yl)benzamide] results in increased expression of SRPX mRNA (PMID 27188386)
- [NOG protein co-treated with trichostatin A co-treated with the compound co-treated with 4-(5-benzo(1,3)dioxol-5-yl-4-pyridin-2-yl-1H-imidazol-2-yl)benzamide] results in increased expression of SRRM4 mRNA (PMID 27188386)
- [NOG protein co-treated with trichostatin A co-treated with the compound co-treated with 4-(5-benzo(1,3)dioxol-5-yl-4-pyridin-2-yl-1H-imidazol-2-yl)benzamide] results in increased expression of SSUH2 mRNA (PMID 27188386)
- [NOG protein co-treated with trichostatin A co-treated with the compound co-treated with 4-(5-benzo(1,3)dioxol-5-yl-4-pyridin-2-yl-1H-imidazol-2-yl)benzamide] results in increased expression of ST14 mRNA (PMID 27188386)
- [NOG protein co-treated with trichostatin A co-treated with the compound co-treated with 4-(5-benzo(1,3)dioxol-5-yl-4-pyridin-2-yl-1H-imidazol-2-yl)benzamide] results in increased expression of ST3GAL6 mRNA (PMID 27188386)
- [NOG protein co-treated with trichostatin A co-treated with the compound co-treated with 4-(5-benzo(1,3)dioxol-5-yl-4-pyridin-2-yl-1H-imidazol-2-yl)benzamide] results in increased expression of STAT6 mRNA (PMID 27188386)
- [NOG protein co-treated with trichostatin A co-treated with the compound co-treated with 4-(5-benzo(1,3)dioxol-5-yl-4-pyridin-2-yl-1H-imidazol-2-yl)benzamide] results in increased expression of STAU2 mRNA (PMID 27188386)
- [NOG protein co-treated with trichostatin A co-treated with the compound co-treated with 4-(5-benzo(1,3)dioxol-5-yl-4-pyridin-2-yl-1H-imidazol-2-yl)benzamide] results in increased expression of STC1 mRNA (PMID 27188386)
- [NOG protein co-treated with trichostatin A co-treated with the compound co-treated with 4-(5-benzo(1,3)dioxol-5-yl-4-pyridin-2-yl-1H-imidazol-2-yl)benzamide] results in increased expression of STEAP1 mRNA (PMID 27188386)
- [NOG protein co-treated with trichostatin A co-treated with the compound co-treated with 4-(5-benzo(1,3)dioxol-5-yl-4-pyridin-2-yl-1H-imidazol-2-yl)benzamide] results in increased expression of STMN2 mRNA (PMID 27188386)
- [NOG protein co-treated with trichostatin A co-treated with the compound co-treated with 4-(5-benzo(1,3)dioxol-5-yl-4-pyridin-2-yl-1H-imidazol-2-yl)benzamide] results in increased expression of STRA6 mRNA (PMID 27188386)
- [NOG protein co-treated with trichostatin A co-treated with the compound co-treated with 4-(5-benzo(1,3)dioxol-5-yl-4-pyridin-2-yl-1H-imidazol-2-yl)benzamide] results in increased expression of STT3B mRNA (PMID 27188386)
- [NOG protein co-treated with trichostatin A co-treated with the compound co-treated with 4-(5-benzo(1,3)dioxol-5-yl-4-pyridin-2-yl-1H-imidazol-2-yl)benzamide] results in increased expression of STXBP5 mRNA (PMID 27188386)
- [NOG protein co-treated with trichostatin A co-treated with the compound co-treated with 4-(5-benzo(1,3)dioxol-5-yl-4-pyridin-2-yl-1H-imidazol-2-yl)benzamide] results in increased expression of SULT1C2 mRNA (PMID 27188386)
- [NOG protein co-treated with trichostatin A co-treated with the compound co-treated with 4-(5-benzo(1,3)dioxol-5-yl-4-pyridin-2-yl-1H-imidazol-2-yl)benzamide] results in increased expression of SV2C mRNA (PMID 27188386)
- [NOG protein co-treated with trichostatin A co-treated with the compound co-treated with 4-(5-benzo(1,3)dioxol-5-yl-4-pyridin-2-yl-1H-imidazol-2-yl)benzamide] results in increased expression of SYBU mRNA (PMID 27188386)
- [NOG protein co-treated with trichostatin A co-treated with the compound co-treated with 4-(5-benzo(1,3)dioxol-5-yl-4-pyridin-2-yl-1H-imidazol-2-yl)benzamide] results in increased expression of SYNCRIP mRNA (PMID 27188386)
- [NOG protein co-treated with trichostatin A co-treated with the compound co-treated with 4-(5-benzo(1,3)dioxol-5-yl-4-pyridin-2-yl-1H-imidazol-2-yl)benzamide] results in increased expression of SYNE1 mRNA (PMID 27188386)
- [NOG protein co-treated with trichostatin A co-treated with the compound co-treated with 4-(5-benzo(1,3)dioxol-5-yl-4-pyridin-2-yl-1H-imidazol-2-yl)benzamide] results in increased expression of SYTL4 mRNA (PMID 27188386)
- [NOG protein co-treated with trichostatin A co-treated with the compound co-treated with 4-(5-benzo(1,3)dioxol-5-yl-4-pyridin-2-yl-1H-imidazol-2-yl)benzamide] results in increased expression of TAC1 mRNA (PMID 27188386)
- [NOG protein co-treated with trichostatin A co-treated with the compound co-treated with 4-(5-benzo(1,3)dioxol-5-yl-4-pyridin-2-yl-1H-imidazol-2-yl)benzamide] results in increased expression of TACC1 mRNA (PMID 27188386)
- [NOG protein co-treated with trichostatin A co-treated with the compound co-treated with 4-(5-benzo(1,3)dioxol-5-yl-4-pyridin-2-yl-1H-imidazol-2-yl)benzamide] results in increased expression of TACSTD2 mRNA (PMID 27188386)
- [NOG protein co-treated with trichostatin A co-treated with the compound co-treated with 4-(5-benzo(1,3)dioxol-5-yl-4-pyridin-2-yl-1H-imidazol-2-yl)benzamide] results in increased expression of TAF1D mRNA (PMID 27188386)
- [NOG protein co-treated with trichostatin A co-treated with the compound co-treated with 4-(5-benzo(1,3)dioxol-5-yl-4-pyridin-2-yl-1H-imidazol-2-yl)benzamide] results in increased expression of TAGLN2 mRNA (PMID 27188386)
- [NOG protein co-treated with trichostatin A co-treated with the compound co-treated with 4-(5-benzo(1,3)dioxol-5-yl-4-pyridin-2-yl-1H-imidazol-2-yl)benzamide] results in increased expression of TAGLN mRNA (PMID 27188386)
- [NOG protein co-treated with trichostatin A co-treated with the compound co-treated with 4-(5-benzo(1,3)dioxol-5-yl-4-pyridin-2-yl-1H-imidazol-2-yl)benzamide] results in increased expression of TANC2 mRNA (PMID 27188386)
- [NOG protein co-treated with trichostatin A co-treated with the compound co-treated with 4-(5-benzo(1,3)dioxol-5-yl-4-pyridin-2-yl-1H-imidazol-2-yl)benzamide] results in increased expression of TARS1 mRNA (PMID 27188386)
- [NOG protein co-treated with trichostatin A co-treated with the compound co-treated with 4-(5-benzo(1,3)dioxol-5-yl-4-pyridin-2-yl-1H-imidazol-2-yl)benzamide] results in increased expression of TASOR2 mRNA (PMID 27188386)
- [NOG protein co-treated with trichostatin A co-treated with the compound co-treated with 4-(5-benzo(1,3)dioxol-5-yl-4-pyridin-2-yl-1H-imidazol-2-yl)benzamide] results in increased expression of TAX1BP3 mRNA (PMID 27188386)
- [NOG protein co-treated with trichostatin A co-treated with the compound co-treated with 4-(5-benzo(1,3)dioxol-5-yl-4-pyridin-2-yl-1H-imidazol-2-yl)benzamide] results in increased expression of TBX2 mRNA (PMID 27188386)
- [NOG protein co-treated with trichostatin A co-treated with the compound co-treated with 4-(5-benzo(1,3)dioxol-5-yl-4-pyridin-2-yl-1H-imidazol-2-yl)benzamide] results in increased expression of TCAF1 mRNA (PMID 27188386)
- [NOG protein co-treated with trichostatin A co-treated with the compound co-treated with 4-(5-benzo(1,3)dioxol-5-yl-4-pyridin-2-yl-1H-imidazol-2-yl)benzamide] results in increased expression of TCERG1L mRNA (PMID 27188386)
- [NOG protein co-treated with trichostatin A co-treated with the compound co-treated with 4-(5-benzo(1,3)dioxol-5-yl-4-pyridin-2-yl-1H-imidazol-2-yl)benzamide] results in increased expression of TDRP mRNA (PMID 27188386)
- [NOG protein co-treated with trichostatin A co-treated with the compound co-treated with 4-(5-benzo(1,3)dioxol-5-yl-4-pyridin-2-yl-1H-imidazol-2-yl)benzamide] results in increased expression of TENM2 mRNA (PMID 27188386)
- [NOG protein co-treated with trichostatin A co-treated with the compound co-treated with 4-(5-benzo(1,3)dioxol-5-yl-4-pyridin-2-yl-1H-imidazol-2-yl)benzamide] results in increased expression of TENM4 mRNA (PMID 27188386)
- [NOG protein co-treated with trichostatin A co-treated with the compound co-treated with 4-(5-benzo(1,3)dioxol-5-yl-4-pyridin-2-yl-1H-imidazol-2-yl)benzamide] results in increased expression of TENT2 mRNA (PMID 27188386)
- [NOG protein co-treated with trichostatin A co-treated with the compound co-treated with 4-(5-benzo(1,3)dioxol-5-yl-4-pyridin-2-yl-1H-imidazol-2-yl)benzamide] results in increased expression of TENT5B mRNA (PMID 27188386)
- [NOG protein co-treated with trichostatin A co-treated with the compound co-treated with 4-(5-benzo(1,3)dioxol-5-yl-4-pyridin-2-yl-1H-imidazol-2-yl)benzamide] results in increased expression of TENT5C mRNA (PMID 27188386)
- [NOG protein co-treated with trichostatin A co-treated with the compound co-treated with 4-(5-benzo(1,3)dioxol-5-yl-4-pyridin-2-yl-1H-imidazol-2-yl)benzamide] results in increased expression of TES mRNA (PMID 27188386)
- [NOG protein co-treated with trichostatin A co-treated with the compound co-treated with 4-(5-benzo(1,3)dioxol-5-yl-4-pyridin-2-yl-1H-imidazol-2-yl)benzamide] results in increased expression of TFAP2A mRNA (PMID 27188386)
- [NOG protein co-treated with trichostatin A co-treated with the compound co-treated with 4-(5-benzo(1,3)dioxol-5-yl-4-pyridin-2-yl-1H-imidazol-2-yl)benzamide] results in increased expression of TFAP2B mRNA (PMID 27188386)
- [NOG protein co-treated with trichostatin A co-treated with the compound co-treated with 4-(5-benzo(1,3)dioxol-5-yl-4-pyridin-2-yl-1H-imidazol-2-yl)benzamide] results in increased expression of TFAP2C mRNA (PMID 27188386)
- [NOG protein co-treated with trichostatin A co-treated with the compound co-treated with 4-(5-benzo(1,3)dioxol-5-yl-4-pyridin-2-yl-1H-imidazol-2-yl)benzamide] results in increased expression of TFPI mRNA (PMID 27188386)
- [NOG protein co-treated with trichostatin A co-treated with the compound co-treated with 4-(5-benzo(1,3)dioxol-5-yl-4-pyridin-2-yl-1H-imidazol-2-yl)benzamide] results in increased expression of THBS1 mRNA (PMID 27188386)
- [NOG protein co-treated with trichostatin A co-treated with the compound co-treated with 4-(5-benzo(1,3)dioxol-5-yl-4-pyridin-2-yl-1H-imidazol-2-yl)benzamide] results in increased expression of THRB mRNA (PMID 27188386)
- [NOG protein co-treated with trichostatin A co-treated with the compound co-treated with 4-(5-benzo(1,3)dioxol-5-yl-4-pyridin-2-yl-1H-imidazol-2-yl)benzamide] results in increased expression of TIFA mRNA (PMID 27188386)
- [NOG protein co-treated with trichostatin A co-treated with the compound co-treated with 4-(5-benzo(1,3)dioxol-5-yl-4-pyridin-2-yl-1H-imidazol-2-yl)benzamide] results in increased expression of TKTL1 mRNA (PMID 27188386)
- [NOG protein co-treated with trichostatin A co-treated with the compound co-treated with 4-(5-benzo(1,3)dioxol-5-yl-4-pyridin-2-yl-1H-imidazol-2-yl)benzamide] results in increased expression of TMC6 mRNA (PMID 27188386)
- [NOG protein co-treated with trichostatin A co-treated with the compound co-treated with 4-(5-benzo(1,3)dioxol-5-yl-4-pyridin-2-yl-1H-imidazol-2-yl)benzamide] results in increased expression of TMEM144 mRNA (PMID 27188386)
- [NOG protein co-treated with trichostatin A co-treated with the compound co-treated with 4-(5-benzo(1,3)dioxol-5-yl-4-pyridin-2-yl-1H-imidazol-2-yl)benzamide] results in increased expression of TMEM154 mRNA (PMID 27188386)
- [NOG protein co-treated with trichostatin A co-treated with the compound co-treated with 4-(5-benzo(1,3)dioxol-5-yl-4-pyridin-2-yl-1H-imidazol-2-yl)benzamide] results in increased expression of TMEM30B mRNA (PMID 27188386)
- [NOG protein co-treated with trichostatin A co-treated with the compound co-treated with 4-(5-benzo(1,3)dioxol-5-yl-4-pyridin-2-yl-1H-imidazol-2-yl)benzamide] results in increased expression of TMEM64 mRNA (PMID 27188386)
- [NOG protein co-treated with trichostatin A co-treated with the compound co-treated with 4-(5-benzo(1,3)dioxol-5-yl-4-pyridin-2-yl-1H-imidazol-2-yl)benzamide] results in increased expression of TMOD2 mRNA (PMID 27188386)
- [NOG protein co-treated with trichostatin A co-treated with the compound co-treated with 4-(5-benzo(1,3)dioxol-5-yl-4-pyridin-2-yl-1H-imidazol-2-yl)benzamide] results in increased expression of TNC mRNA (PMID 27188386)
- [NOG protein co-treated with trichostatin A co-treated with the compound co-treated with 4-(5-benzo(1,3)dioxol-5-yl-4-pyridin-2-yl-1H-imidazol-2-yl)benzamide] results in increased expression of TNFRSF11B mRNA (PMID 27188386)
- [NOG protein co-treated with trichostatin A co-treated with the compound co-treated with 4-(5-benzo(1,3)dioxol-5-yl-4-pyridin-2-yl-1H-imidazol-2-yl)benzamide] results in increased expression of TNFRSF12A mRNA (PMID 27188386)
- [NOG protein co-treated with trichostatin A co-treated with the compound co-treated with 4-(5-benzo(1,3)dioxol-5-yl-4-pyridin-2-yl-1H-imidazol-2-yl)benzamide] results in increased expression of TNFRSF21 mRNA (PMID 27188386)
- [NOG protein co-treated with trichostatin A co-treated with the compound co-treated with 4-(5-benzo(1,3)dioxol-5-yl-4-pyridin-2-yl-1H-imidazol-2-yl)benzamide] results in increased expression of TNIK mRNA (PMID 27188386)
- [NOG protein co-treated with trichostatin A co-treated with the compound co-treated with 4-(5-benzo(1,3)dioxol-5-yl-4-pyridin-2-yl-1H-imidazol-2-yl)benzamide] results in increased expression of TOX mRNA (PMID 27188386)
- [NOG protein co-treated with trichostatin A co-treated with the compound co-treated with 4-(5-benzo(1,3)dioxol-5-yl-4-pyridin-2-yl-1H-imidazol-2-yl)benzamide] results in increased expression of TPD52L1 mRNA (PMID 27188386)
- [NOG protein co-treated with trichostatin A co-treated with the compound co-treated with 4-(5-benzo(1,3)dioxol-5-yl-4-pyridin-2-yl-1H-imidazol-2-yl)benzamide] results in increased expression of TRAPPC10 mRNA (PMID 27188386)
- [NOG protein co-treated with trichostatin A co-treated with the compound co-treated with 4-(5-benzo(1,3)dioxol-5-yl-4-pyridin-2-yl-1H-imidazol-2-yl)benzamide] results in increased expression of TRIL mRNA (PMID 27188386)
- [NOG protein co-treated with trichostatin A co-treated with the compound co-treated with 4-(5-benzo(1,3)dioxol-5-yl-4-pyridin-2-yl-1H-imidazol-2-yl)benzamide] results in increased expression of TRIM14 mRNA (PMID 27188386)
- [NOG protein co-treated with trichostatin A co-treated with the compound co-treated with 4-(5-benzo(1,3)dioxol-5-yl-4-pyridin-2-yl-1H-imidazol-2-yl)benzamide] results in increased expression of TRIM25 mRNA (PMID 27188386)
- [NOG protein co-treated with trichostatin A co-treated with the compound co-treated with 4-(5-benzo(1,3)dioxol-5-yl-4-pyridin-2-yl-1H-imidazol-2-yl)benzamide] results in increased expression of TRIM38 mRNA (PMID 27188386)
- [NOG protein co-treated with trichostatin A co-treated with the compound co-treated with 4-(5-benzo(1,3)dioxol-5-yl-4-pyridin-2-yl-1H-imidazol-2-yl)benzamide] results in increased expression of TRIM6 mRNA (PMID 27188386)
- [NOG protein co-treated with trichostatin A co-treated with the compound co-treated with 4-(5-benzo(1,3)dioxol-5-yl-4-pyridin-2-yl-1H-imidazol-2-yl)benzamide] results in increased expression of TRIM9 mRNA (PMID 27188386)
- [NOG protein co-treated with trichostatin A co-treated with the compound co-treated with 4-(5-benzo(1,3)dioxol-5-yl-4-pyridin-2-yl-1H-imidazol-2-yl)benzamide] results in increased expression of TRMT9B mRNA (PMID 27188386)
- [NOG protein co-treated with trichostatin A co-treated with the compound co-treated with 4-(5-benzo(1,3)dioxol-5-yl-4-pyridin-2-yl-1H-imidazol-2-yl)benzamide] results in increased expression of TRNP1 mRNA (PMID 27188386)
- [NOG protein co-treated with trichostatin A co-treated with the compound co-treated with 4-(5-benzo(1,3)dioxol-5-yl-4-pyridin-2-yl-1H-imidazol-2-yl)benzamide] results in increased expression of TRPS1 mRNA (PMID 27188386)
- [NOG protein co-treated with trichostatin A co-treated with the compound co-treated with 4-(5-benzo(1,3)dioxol-5-yl-4-pyridin-2-yl-1H-imidazol-2-yl)benzamide] results in increased expression of TSC22D2 mRNA (PMID 27188386)
- [NOG protein co-treated with trichostatin A co-treated with the compound co-treated with 4-(5-benzo(1,3)dioxol-5-yl-4-pyridin-2-yl-1H-imidazol-2-yl)benzamide] results in increased expression of TSPO mRNA (PMID 27188386)
- [NOG protein co-treated with trichostatin A co-treated with the compound co-treated with 4-(5-benzo(1,3)dioxol-5-yl-4-pyridin-2-yl-1H-imidazol-2-yl)benzamide] results in increased expression of TTC3 mRNA (PMID 27188386)
- [NOG protein co-treated with trichostatin A co-treated with the compound co-treated with 4-(5-benzo(1,3)dioxol-5-yl-4-pyridin-2-yl-1H-imidazol-2-yl)benzamide] results in increased expression of TWIST1 mRNA (PMID 27188386)
- [NOG protein co-treated with trichostatin A co-treated with the compound co-treated with 4-(5-benzo(1,3)dioxol-5-yl-4-pyridin-2-yl-1H-imidazol-2-yl)benzamide] results in increased expression of UBE2B mRNA (PMID 27188386)
- [NOG protein co-treated with trichostatin A co-treated with the compound co-treated with 4-(5-benzo(1,3)dioxol-5-yl-4-pyridin-2-yl-1H-imidazol-2-yl)benzamide] results in increased expression of UBE2D3 mRNA (PMID 27188386)
- [NOG protein co-treated with trichostatin A co-treated with the compound co-treated with 4-(5-benzo(1,3)dioxol-5-yl-4-pyridin-2-yl-1H-imidazol-2-yl)benzamide] results in increased expression of UBL3 mRNA (PMID 27188386)
- [NOG protein co-treated with trichostatin A co-treated with the compound co-treated with 4-(5-benzo(1,3)dioxol-5-yl-4-pyridin-2-yl-1H-imidazol-2-yl)benzamide] results in increased expression of UCHL3 mRNA (PMID 27188386)
- [NOG protein co-treated with trichostatin A co-treated with the compound co-treated with 4-(5-benzo(1,3)dioxol-5-yl-4-pyridin-2-yl-1H-imidazol-2-yl)benzamide] results in increased expression of UGGT2 mRNA (PMID 27188386)
- [NOG protein co-treated with trichostatin A co-treated with the compound co-treated with 4-(5-benzo(1,3)dioxol-5-yl-4-pyridin-2-yl-1H-imidazol-2-yl)benzamide] results in increased expression of UGT8 mRNA (PMID 27188386)
- [NOG protein co-treated with trichostatin A co-treated with the compound co-treated with 4-(5-benzo(1,3)dioxol-5-yl-4-pyridin-2-yl-1H-imidazol-2-yl)benzamide] results in increased expression of UNC5C mRNA (PMID 27188386)
- [NOG protein co-treated with trichostatin A co-treated with the compound co-treated with 4-(5-benzo(1,3)dioxol-5-yl-4-pyridin-2-yl-1H-imidazol-2-yl)benzamide] results in increased expression of USP25 mRNA (PMID 27188386)
- [NOG protein co-treated with trichostatin A co-treated with the compound co-treated with 4-(5-benzo(1,3)dioxol-5-yl-4-pyridin-2-yl-1H-imidazol-2-yl)benzamide] results in increased expression of USP28 mRNA (PMID 27188386)
- [NOG protein co-treated with trichostatin A co-treated with the compound co-treated with 4-(5-benzo(1,3)dioxol-5-yl-4-pyridin-2-yl-1H-imidazol-2-yl)benzamide] results in increased expression of UTRN mRNA (PMID 27188386)
- [NOG protein co-treated with trichostatin A co-treated with the compound co-treated with 4-(5-benzo(1,3)dioxol-5-yl-4-pyridin-2-yl-1H-imidazol-2-yl)benzamide] results in increased expression of VAMP8 mRNA (PMID 27188386)
- [NOG protein co-treated with trichostatin A co-treated with the compound co-treated with 4-(5-benzo(1,3)dioxol-5-yl-4-pyridin-2-yl-1H-imidazol-2-yl)benzamide] results in increased expression of VASH2 mRNA (PMID 27188386)
- [NOG protein co-treated with trichostatin A co-treated with the compound co-treated with 4-(5-benzo(1,3)dioxol-5-yl-4-pyridin-2-yl-1H-imidazol-2-yl)benzamide] results in increased expression of VCAN mRNA (PMID 27188386)
- [NOG protein co-treated with trichostatin A co-treated with the compound co-treated with 4-(5-benzo(1,3)dioxol-5-yl-4-pyridin-2-yl-1H-imidazol-2-yl)benzamide] results in increased expression of VDAC1 mRNA (PMID 27188386)
- [NOG protein co-treated with trichostatin A co-treated with the compound co-treated with 4-(5-benzo(1,3)dioxol-5-yl-4-pyridin-2-yl-1H-imidazol-2-yl)benzamide] results in increased expression of VGLL1 mRNA (PMID 27188386)
- [NOG protein co-treated with trichostatin A co-treated with the compound co-treated with 4-(5-benzo(1,3)dioxol-5-yl-4-pyridin-2-yl-1H-imidazol-2-yl)benzamide] results in increased expression of VGLL3 mRNA (PMID 27188386)
- [NOG protein co-treated with trichostatin A co-treated with the compound co-treated with 4-(5-benzo(1,3)dioxol-5-yl-4-pyridin-2-yl-1H-imidazol-2-yl)benzamide] results in increased expression of VHRT mRNA (PMID 27188386)
- [NOG protein co-treated with trichostatin A co-treated with the compound co-treated with 4-(5-benzo(1,3)dioxol-5-yl-4-pyridin-2-yl-1H-imidazol-2-yl)benzamide] results in increased expression of WFDC2 mRNA (PMID 27188386)
- [NOG protein co-treated with trichostatin A co-treated with the compound co-treated with 4-(5-benzo(1,3)dioxol-5-yl-4-pyridin-2-yl-1H-imidazol-2-yl)benzamide] results in increased expression of WNT4 mRNA (PMID 27188386)
- [NOG protein co-treated with trichostatin A co-treated with the compound co-treated with 4-(5-benzo(1,3)dioxol-5-yl-4-pyridin-2-yl-1H-imidazol-2-yl)benzamide] results in increased expression of WNT5A mRNA (PMID 27188386)
- [NOG protein co-treated with trichostatin A co-treated with the compound co-treated with 4-(5-benzo(1,3)dioxol-5-yl-4-pyridin-2-yl-1H-imidazol-2-yl)benzamide] results in increased expression of WWC1 mRNA (PMID 27188386)
- [NOG protein co-treated with trichostatin A co-treated with the compound co-treated with 4-(5-benzo(1,3)dioxol-5-yl-4-pyridin-2-yl-1H-imidazol-2-yl)benzamide] results in increased expression of WWTR1 mRNA (PMID 27188386)
- [NOG protein co-treated with trichostatin A co-treated with the compound co-treated with 4-(5-benzo(1,3)dioxol-5-yl-4-pyridin-2-yl-1H-imidazol-2-yl)benzamide] results in increased expression of YAP1 mRNA (PMID 27188386)
- [NOG protein co-treated with trichostatin A co-treated with the compound co-treated with 4-(5-benzo(1,3)dioxol-5-yl-4-pyridin-2-yl-1H-imidazol-2-yl)benzamide] results in increased expression of ZC3HAV1L mRNA (PMID 27188386)
- [NOG protein co-treated with trichostatin A co-treated with the compound co-treated with 4-(5-benzo(1,3)dioxol-5-yl-4-pyridin-2-yl-1H-imidazol-2-yl)benzamide] results in increased expression of ZC3HAV1 mRNA (PMID 27188386)
- [NOG protein co-treated with trichostatin A co-treated with the compound co-treated with 4-(5-benzo(1,3)dioxol-5-yl-4-pyridin-2-yl-1H-imidazol-2-yl)benzamide] results in increased expression of ZCCHC17 mRNA (PMID 27188386)
- [NOG protein co-treated with trichostatin A co-treated with the compound co-treated with 4-(5-benzo(1,3)dioxol-5-yl-4-pyridin-2-yl-1H-imidazol-2-yl)benzamide] results in increased expression of ZCCHC24 mRNA (PMID 27188386)

Compound: dorsomorphin (MeSH C516138)
